A KEGG ortholog group

[Functional classification]
KEGG Orthology (KO) > Brite Hierarchies > Protein families: metabolism > Protein kinases
Enzymes > 2. Transferases > 2.7  Transferring phosphorus-containing groups > 2.7.11  Protein-serine/threonine kinases > 2.7.11.1  non-specific serine/threonine protein kinase
Protein kinases > Serine/threonine kinases: CMGC group > GSK family [OT]

The ortholog described above: shaggy-related protein kinase
KEGG ortholog K27413
Symbol: ASK1_3_5
EC: 2.7.11.1

[Genes in model organisms]
Arabidopsis thaliana (thale cress): ATSK12, SK13, SK_11
Oryza sativa japonica (Japanese rice): 4326720, OSKgamma, GSK1

[References]
Yoo MJ et al. Phylogenetic diversification of glycogen synthase kinase 3/SHAGGY-like kinase genes in plants. BMC Plant Biol 6:3 (2006) PMID:16504046
